PLAU
Organism: Homo sapiens
Identifier: P00749
Protein name: Urokinase-type plasminogen activator

Regulation collected from pathway and interaction resources:
PLAUR (Urokinase plasminogen activator surface receptor) activates PLAU [BioGRID, CellPhoneDB, DIP, HINT, HPMR, HPRD, SPIKE, Wang; PMID 11501527, 16879932, 19017363, 18376415, 16456079, 16979660, 22285761, 24457100, 24465541, 33961781, 3023326, 3031025, 16189514]
SERPINE1 (Plasminogen activator inhibitor 1) inhibits PLAU [HINT, HPRD, IntAct, KEGG, KEGG-MEDICUS, Lit-BM-17, SPIKE, Wang; PMID 21199867, 33961781, 9184208, 2161846, 2544876, 3090045, 22449964]
SERPINB2 (Plasminogen activator inhibitor 2) inhibits PLAU [BioGRID, HINT, HPRD, KEGG-MEDICUS, SPIKE; PMID 8388810, 33961781, 2161846, 2166055, 16189514]
SERPINA5 (Plasma serine protease inhibitor) inhibits PLAU [BioGRID, HINT, HPRD, KEGG-MEDICUS, SPIKE; PMID 2752144, 2551064, 9365930, 16189514]
PLG (Plasminogen) inhibits PLAU [HPRD, KEGG-MEDICUS, Wang; PMID 2829380, 3920216, 4226004]
PRKCA (Protein kinase C alpha type) acts on PLAU [PhosphoSite, iPTMnet, phosphoELM; PMID 9765311, 18844213, 9151681]
F2 (Prothrombin) activates PLAU [HPRD, Wang; PMID 10996659, 8428004]
SERPINE2 (Glia-derived nexin) inhibits PLAU [HINT, KEGG-MEDICUS; PMID 33961781, 9184208]
CTSB (Cathepsin B) activates PLAU [HPRD, Wang; PMID 1900515]
CTSL (Procathepsin L) activates PLAU [HPRD, Wang; PMID 1551416]
E2F1 (Transcription factor E2F1) activates (majority of sources) or inhibits PLAU [ACSN, Wang; PMID 10688648]
HGF (Hepatocyte growth factor) activates PLAU [HPRD, Wang; PMID 1334458]
ST14 (Suppressor of tumorigenicity 14 protein) activates PLAU [HPRD, Wang; PMID 10962009]
Signalling regulators without a cited paper, each inhibits PLAU: A2M [KEGG]; AVP, E2F2, E2F3, NR3C1, PIK3CA, PIK3R1, TFDP1, TRIP6 [Wang]; SERPINA1 [KEGG, KEGG-MEDICUS]; SERPING1 [KEGG-MEDICUS]
Signalling regulators without a cited paper, each activates PLAU: ATF2, ATP2A2, BDNF, CSF2, ENPP2, FGA, FGF13, FGF2, FGF7, FGFR1, FGFR2, FGFR3, FGFR4, FOS, FOSB, FOSL1, IGF1R, IL1A, IL3, JUN, JUND, LIF, MAPK1, MAPK3, MRC2, SPP1, TGFB1, TNF, UBA1, UBE2A, VTN [Wang]
FOSB+JUN complex induces transcription of PLAU [ExTRI, GEREDB, NTNU.Curated, TRRUST; PMID 10454570, 10688648, 10727433, 11115541, 11774399, 1330539, 15180498, 15558021, 20467333, 21567400, 23978400, 7760840, 8123597, 8346015, 8547215, 8570190, 8761947, 9409785, 9560322, 9605774]
FOSB+JUNB complex induces transcription of PLAU [ExTRI, GEREDB, NTNU.Curated, TRRUST; PMID 10454570, 10688648, 10727433, 11115541, 11774399, 1330539, 15180498, 15558021, 20467333, 21567400, 23978400, 7760840, 8123597, 8346015, 8547215, 8570190, 8761947, 9409785, 9560322, 9605774]
FOSB+JUND complex induces transcription of PLAU [ExTRI, GEREDB, NTNU.Curated, TRRUST; PMID 10454570, 10688648, 10727433, 11115541, 11774399, 1330539, 15180498, 15558021, 20467333, 21567400, 23978400, 7760840, 8123597, 8346015, 8547215, 8570190, 8761947, 9409785, 9560322, 9605774]
FOSL1+JUN complex induces transcription of PLAU [ExTRI, GEREDB, NTNU.Curated, TRRUST; PMID 10454570, 10688648, 10727433, 11115541, 11774399, 1330539, 15180498, 15558021, 20467333, 21567400, 23978400, 7760840, 8123597, 8346015, 8547215, 8570190, 8761947, 9409785, 9560322, 9605774]
FOSL1+JUNB complex induces transcription of PLAU [ExTRI, GEREDB, NTNU.Curated, TRRUST; PMID 10454570, 10688648, 10727433, 11115541, 11774399, 1330539, 15180498, 15558021, 20467333, 21567400, 23978400, 7760840, 8123597, 8346015, 8547215, 8570190, 8761947, 9409785, 9560322, 9605774]
FOSL1+JUND complex induces transcription of PLAU [ExTRI, GEREDB, NTNU.Curated, TRRUST; PMID 10454570, 10688648, 10727433, 11115541, 11774399, 1330539, 15180498, 15558021, 20467333, 21567400, 23978400, 7760840, 8123597, 8346015, 8547215, 8570190, 8761947, 9409785, 9560322, 9605774]
FOSL2+JUN complex induces transcription of PLAU [ExTRI, GEREDB, NTNU.Curated, TRRUST; PMID 10454570, 10688648, 10727433, 11115541, 11774399, 1330539, 15180498, 15558021, 20467333, 21567400, 23978400, 7760840, 8123597, 8346015, 8547215, 8570190, 8761947, 9409785, 9560322, 9605774]
FOSL2+JUNB complex induces transcription of PLAU [ExTRI, GEREDB, NTNU.Curated, TRRUST; PMID 10454570, 10688648, 10727433, 11115541, 11774399, 1330539, 15180498, 15558021, 20467333, 21567400, 23978400, 7760840, 8123597, 8346015, 8547215, 8570190, 8761947, 9409785, 9560322, 9605774]
FOSL2+JUND complex induces transcription of PLAU [ExTRI, GEREDB, NTNU.Curated, TRRUST; PMID 10454570, 10688648, 10727433, 11115541, 11774399, 1330539, 15180498, 15558021, 20467333, 21567400, 23978400, 7760840, 8123597, 8346015, 8547215, 8570190, 8761947, 9409785, 9560322, 9605774]
FOS+JUN complex induces transcription of PLAU [ExTRI, GEREDB, NTNU.Curated, TRRUST; PMID 10454570, 10688648, 10727433, 11115541, 11774399, 1330539, 15180498, 15558021, 20467333, 21567400, 23978400, 7760840, 8123597, 8346015, 8547215, 8570190, 8761947, 9409785, 9560322, 9605774]
FOS+JUNB complex induces transcription of PLAU [ExTRI, GEREDB, NTNU.Curated, TRRUST; PMID 10454570, 10688648, 10727433, 11115541, 11774399, 1330539, 15180498, 15558021, 20467333, 21567400, 23978400, 7760840, 8123597, 8346015, 8547215, 8570190, 8761947, 9409785, 9560322, 9605774]
FOS+JUND complex induces transcription of PLAU [ExTRI, GEREDB, NTNU.Curated, TRRUST; PMID 10454570, 10688648, 10727433, 11115541, 11774399, 1330539, 15180498, 15558021, 20467333, 21567400, 23978400, 7760840, 8123597, 8346015, 8547215, 8570190, 8761947, 9409785, 9560322, 9605774]
JUN complex induces transcription of PLAU [ExTRI, GEREDB, NTNU.Curated, TRRUST; PMID 10454570, 10688648, 10727433, 11115541, 11774399, 1330539, 15180498, 15558021, 20467333, 21567400, 23978400, 7760840, 8123597, 8346015, 8547215, 8570190, 8761947, 9409785, 9560322, 9605774]
JUNB complex induces transcription of PLAU [ExTRI, GEREDB, NTNU.Curated, TRRUST; PMID 10454570, 10688648, 10727433, 11115541, 11774399, 1330539, 15180498, 15558021, 20467333, 21567400, 23978400, 7760840, 8123597, 8346015, 8547215, 8570190, 8761947, 9409785, 9560322, 9605774]
JUNB+JUND complex induces transcription of PLAU [ExTRI, GEREDB, NTNU.Curated, TRRUST; PMID 10454570, 10688648, 10727433, 11115541, 11774399, 1330539, 15180498, 15558021, 20467333, 21567400, 23978400, 7760840, 8123597, 8346015, 8547215, 8570190, 8761947, 9409785, 9560322, 9605774]
JUND complex induces transcription of PLAU [ExTRI, GEREDB, NTNU.Curated, TRRUST; PMID 10454570, 10688648, 10727433, 11115541, 11774399, 1330539, 15180498, 15558021, 20467333, 21567400, 23978400, 7760840, 8123597, 8346015, 8547215, 8570190, 8761947, 9409785, 9560322, 9605774]
JUN+JUNB complex induces transcription of PLAU [ExTRI, GEREDB, NTNU.Curated, TRRUST; PMID 10454570, 10688648, 10727433, 11115541, 11774399, 1330539, 15180498, 15558021, 20467333, 21567400, 23978400, 7760840, 8123597, 8346015, 8547215, 8570190, 8761947, 9409785, 9560322, 9605774]
JUN+JUND complex induces transcription of PLAU [ExTRI, GEREDB, NTNU.Curated, TRRUST; PMID 10454570, 10688648, 10727433, 11115541, 11774399, 1330539, 15180498, 15558021, 20467333, 21567400, 23978400, 7760840, 8123597, 8346015, 8547215, 8570190, 8761947, 9409785, 9560322, 9605774]
NFKB1 complex induces transcription of PLAU [DoRothEA-A, ExTRI, GEREDB, HTRI, NTNU.Curated, TFactS, TRRUST; PMID 10467400, 11689575, 15180498, 15653692, 17407600, 18226221, 1905804, 19165610, 20018891, 20352621, 22797919, 8804426, 9914486]
NFKB1+NFKB2 complex induces transcription of PLAU [DoRothEA-A, ExTRI, GEREDB, HTRI, NTNU.Curated, TFactS, TRRUST; PMID 10467400, 11689575, 15180498, 15653692, 17407600, 18226221, 1905804, 19165610, 20018891, 20352621, 22797919, 8804426, 9914486]
NFKB1+REL complex induces transcription of PLAU [DoRothEA-A, ExTRI, GEREDB, HTRI, NTNU.Curated, TFactS, TRRUST; PMID 10467400, 11689575, 15180498, 15653692, 17407600, 18226221, 1905804, 19165610, 20018891, 20352621, 22797919, 8804426, 9914486]
NFKB1+RELA complex induces transcription of PLAU [DoRothEA-A, ExTRI, GEREDB, HTRI, NTNU.Curated, TFactS, TRRUST; PMID 10467400, 11689575, 15180498, 15653692, 17407600, 18226221, 1905804, 19165610, 20018891, 20352621, 22797919, 8804426, 9914486]
NFKB1+RELB complex induces transcription of PLAU [DoRothEA-A, ExTRI, GEREDB, HTRI, NTNU.Curated, TFactS, TRRUST; PMID 10467400, 11689575, 15180498, 15653692, 17407600, 18226221, 1905804, 19165610, 20018891, 20352621, 22797919, 8804426, 9914486]
NFKB2 complex induces transcription of PLAU [DoRothEA-A, ExTRI, GEREDB, HTRI, NTNU.Curated, TFactS, TRRUST; PMID 10467400, 11689575, 15180498, 15653692, 17407600, 18226221, 1905804, 19165610, 20018891, 20352621, 22797919, 8804426, 9914486]
NFKB2+REL complex induces transcription of PLAU [DoRothEA-A, ExTRI, GEREDB, HTRI, NTNU.Curated, TFactS, TRRUST; PMID 10467400, 11689575, 15180498, 15653692, 17407600, 18226221, 1905804, 19165610, 20018891, 20352621, 22797919, 8804426, 9914486]
NFKB2+RELA complex induces transcription of PLAU [DoRothEA-A, ExTRI, GEREDB, HTRI, NTNU.Curated, TFactS, TRRUST; PMID 10467400, 11689575, 15180498, 15653692, 17407600, 18226221, 1905804, 19165610, 20018891, 20352621, 22797919, 8804426, 9914486]
NFKB2+RELB complex induces transcription of PLAU [DoRothEA-A, ExTRI, GEREDB, HTRI, NTNU.Curated, TFactS, TRRUST; PMID 10467400, 11689575, 15180498, 15653692, 17407600, 18226221, 1905804, 19165610, 20018891, 20352621, 22797919, 8804426, 9914486]
REL complex induces transcription of PLAU [DoRothEA-A, ExTRI, GEREDB, HTRI, NTNU.Curated, TFactS, TRRUST; PMID 10467400, 11689575, 15180498, 15653692, 17407600, 18226221, 1905804, 19165610, 20018891, 20352621, 22797919, 8804426, 9914486]
RELA complex induces transcription of PLAU [DoRothEA-A, ExTRI, GEREDB, HTRI, NTNU.Curated, TFactS, TRRUST; PMID 10467400, 11689575, 15180498, 15653692, 17407600, 18226221, 1905804, 19165610, 20018891, 20352621, 22797919, 8804426, 9914486]
RELA+RELB complex induces transcription of PLAU [DoRothEA-A, ExTRI, GEREDB, HTRI, NTNU.Curated, TFactS, TRRUST; PMID 10467400, 11689575, 15180498, 15653692, 17407600, 18226221, 1905804, 19165610, 20018891, 20352621, 22797919, 8804426, 9914486]
RELB complex induces transcription of PLAU [DoRothEA-A, ExTRI, GEREDB, HTRI, NTNU.Curated, TFactS, TRRUST; PMID 10467400, 11689575, 15180498, 15653692, 17407600, 18226221, 1905804, 19165610, 20018891, 20352621, 22797919, 8804426, 9914486]
REL+RELA complex induces transcription of PLAU [DoRothEA-A, ExTRI, GEREDB, HTRI, NTNU.Curated, TFactS, TRRUST; PMID 10467400, 11689575, 15180498, 15653692, 17407600, 18226221, 1905804, 19165610, 20018891, 20352621, 22797919, 8804426, 9914486]
REL+RELB complex induces transcription of PLAU [DoRothEA-A, ExTRI, GEREDB, HTRI, NTNU.Curated, TFactS, TRRUST; PMID 10467400, 11689575, 15180498, 15653692, 17407600, 18226221, 1905804, 19165610, 20018891, 20352621, 22797919, 8804426, 9914486]
RELA (Transcription factor p65) induces transcription of PLAU [DoRothEA-A, ExTRI, GEREDB, HTRI, HTRIdb, KEGG, NTNU.Curated, TRRUST, DoRothEA confidence A; PMID 10467400, 11689575, 17407600, 18226221, 19165610, 20018891, 20352621, 22797919, 9914486]
ETS1 (Protein C-ets-1) induces transcription of PLAU [ARACNe-GTEx, ExTRI, GEREDB, NTNU.Curated, RegNetwork, TRED, TRRUST, DoRothEA confidence A; PMID 10211993, 11556732, 15247905, 16127276, 18772901, 20645833, 8683934, 9185999]
ETV4 (ETS translocation variant 4) induces transcription of PLAU [ExTRI, GEREDB, NTNU.Curated; PMID 11676474, 1330539, 7760840, 8570190, 8761947, 9295342]
JUN (Transcription factor Jun) induces transcription of PLAU [ExTRI, NTNU.Curated, TRRUST, DoRothEA confidence D; PMID 10454570, 11115541, 11774399, 8123597, 8570190]
HOXD3 (Homeobox protein Hox-D3) induces transcription of PLAU [ExTRI, GEREDB, TRRUST, DoRothEA confidence D; PMID 10495851, 10648567, 11477555, 14610084]
SP1 (Transcription factor Sp1) induces transcription of PLAU [DoRothEA-A, ExTRI, HTRI, HTRIdb, NTNU.Curated, RegNetwork, TRED, TRRUST, DoRothEA confidence A; PMID 10361124, 21076612, 21567400, 23978400]
AR (Androgen receptor) represses transcription of PLAU [ExTRI, HTRIdb, NTNU.Curated, RegNetwork, TRED, DoRothEA confidence D; PMID 11676474, 11745419, 20610535]
NFKB1 (Nuclear factor NF-kappa-B p105 subunit) induces transcription of PLAU [ARACNe-GTEx, KEGG, RegNetwork, TFactS, TRED, TRRUST, DoRothEA confidence A; PMID 11689575, 17407600, 20352621]
SPDEF (SAM pointed domain-containing Ets transcription factor) represses transcription of PLAU [ExTRI, NTNU.Curated; PMID 18579687, 19830706, 21446014]
TP53 (Cellular tumor antigen p53) represses transcription of PLAU [ExTRI, NTNU.Curated, PAZAR, DoRothEA confidence D; PMID 17548471, 18390474, 23665346]
FOXM1 (Forkhead box protein M1) induces transcription of PLAU [GEREDB, NTNU.Curated; PMID 19813088, 20154714]
GATA6 (Transcription factor GATA-6) activates (majority of sources) or inhibits PLAU [ExTRI, GEREDB, NTNU.Curated, TRRUST, DoRothEA confidence D; PMID 15231498, 21076612]
HIF1A (Hypoxia-inducible factor 1-alpha) induces transcription of PLAU [ARACNe-GTEx, ExTRI, NTNU.Curated, TRRUST, DoRothEA confidence D; PMID 14567996, 19490965]
ATF2 (Cyclic AMP-dependent transcription factor ATF-2) induces transcription of PLAU [TRRUST, DoRothEA confidence D; PMID 10454570]
ATF4 (Cyclic AMP-dependent transcription factor ATF-4) induces transcription of PLAU [TRRUST, DoRothEA confidence D; PMID 18829529]
COP1 (E3 ubiquitin-protein ligase COP1) represses transcription of PLAU [TRRUST; PMID 12615916]
CREB1 (Cyclic AMP-responsive element-binding protein 1) induces transcription of PLAU [TRRUST, DoRothEA confidence D; PMID 11776974]
E2F1 (Transcription factor E2F1) induces transcription of PLAU [ExTRI, NTNU.Curated, RegNetwork, TRED, DoRothEA confidence D; PMID 10688648]
EGR1 (Early growth response protein 1) induces transcription of PLAU [PAZAR, RegNetwork, TRED, TRRUST, DoRothEA confidence A; PMID 21283769]
ETS2 (Protein C-ets-2) induces transcription of PLAU [ExTRI, NTNU.Curated, RegNetwork, TRED, DoRothEA confidence D; PMID 9605774]
ETV1 (ETS translocation variant 1) induces transcription of PLAU [ExTRI, NTNU.Curated; PMID 12054346]
FOS (Protein c-Fos) induces transcription of PLAU [PAZAR, TRRUST, DoRothEA confidence A; PMID 11774399]
FOXO3 (Forkhead box protein O3) represses transcription of PLAU [ARACNe-GTEx, ExTRI, TFactS, DoRothEA confidence A; PMID 18239069]
HNF1B (Hepatocyte nuclear factor 1-beta) induces transcription of PLAU [ExTRI, NTNU.Curated; PMID 9671480]
ILF3 (Interleukin enhancer-binding factor 3) induces transcription of PLAU [TRRUST; PMID 22986534]
JUNB (Transcription factor JunB) represses transcription of PLAU [ExTRI, NTNU.Curated; PMID 15558021]
KLF6 (Krueppel-like factor 6) induces transcription of PLAU [ExTRI, NTNU.Curated, ReMap, DoRothEA confidence D; PMID 10666204]
MYOD1 (Myoblast determination protein 1) induces transcription of PLAU [ExTRI, NTNU.Curated; PMID 9066006]
NFKBIB (NF-kappa-B inhibitor beta) induces transcription of PLAU [ExTRI, NTNU.Curated; PMID 1905804]
NR3C1 (Glucocorticoid receptor) represses transcription of PLAU [ExTRI, NTNU.Curated; PMID 18239069]
POU2F1 (POU domain, class 2, transcription factor 1) induces transcription of PLAU [RegNetwork, TRED, TRRUST, DoRothEA confidence A; PMID 10951201]
RARA (Retinoic acid receptor alpha) induces transcription of PLAU [ARACNe-GTEx, ExTRI, NTNU.Curated, RegNetwork, TRED, TRRUST, DoRothEA confidence A; PMID 10361124]
RBPJ (Recombining binding protein suppressor of hairless) induces transcription of PLAU [ExTRI, NTNU.Curated; PMID 21199807]
RUNX2 (Runt-related transcription factor 2) induces transcription of PLAU [TRRUST, DoRothEA confidence D; PMID 18331818]
SMAD3 (SMAD family member 3) induces transcription of PLAU [ExTRI, NTNU.Curated, ReMap, DoRothEA confidence D; PMID 21798735]
SNAI1 (Zinc finger protein SNAI1) induces transcription of PLAU [GEREDB, SIGNOR; PMID 19055748]
SP100 (Nuclear autoantigen Sp-100) represses transcription of PLAU [ExTRI, NTNU.Curated; PMID 15247905]
SP3 (Transcription factor Sp3) induces transcription of PLAU [ExTRI, NTNU.Curated; PMID 23978400]
SRF (Serum response factor) induces transcription of PLAU [SIGNOR, TRRUST, DoRothEA confidence D; PMID 15514113]
ZEB1 (Zinc finger E-box-binding homeobox 1) induces transcription of PLAU [ExTRI, NTNU.Curated; PMID 23340304]
Transcription factors without a cited paper, each regulates transcription of PLAU: STAT1 [PAZAR, RegNetwork, TRED, DoRothEA confidence A]
hsa-miR-193b-3p targets the mRNA of PLAU [miRTarBase, miRecords, ncRDeathDB; PMID 19701247, 23372348, 25384965]
hsa-miR-23b-3p targets the mRNA of PLAU [miRTarBase, miRecords; PMID 19490101, 21242962]
hsa-miR-193;hsa-miR-193a targets the mRNA of PLAU [miRTarBase; PMID 27307030]
hsa-miR-193b-5p targets the mRNA of PLAU [ncRDeathDB; PMID 25384965]
Small molecules without a cited paper, each acts on PLAU: 123631, 135398738, 2578, 5284616, 5460769, 9444 [CancerDrugsDB]
Phosphorylation at Ser158 by PRKCA [KEA, PhosphoSite, phosphoELM; PMID 9765311]
Phosphorylation at Ser323 by PRKCA [KEA, PhosphoSite, phosphoELM; PMID 9765311]
Binding partners, no direction known: SERPINB6 [HPRD, SPIKE; PMID 7548163, 16189514]

Intercellular roles and location: ecm regulator, extracellular, intracellular, receptor, secreted
NetPath pathways: Prolactin